PSMB11: pathway-derived functional interactions
Reactome functional interaction network. Organism: Homo sapiens.

PSMB11 is functionally linked, without direction, to [same complex, shared input] POMP, PSMA1, PSMA2, PSMA3, PSMA4, PSMA5, PSMA6, PSMA7, PSMB10, PSMB3, PSMB4, PSMB6, PSMB7, PSMB9, PSMG1, PSMG2.